aidB regulon
Escherichia coli K-12 MG1655, CoryneRegNet 7

Regulator gene: b4187, isovaleryl-CoA dehydrogenase and DNA-binding transcriptional repressor

Repressed targets (1):
- aidB (b4187), isovaleryl-CoA dehydrogenase and DNA-binding transcriptional repressor: site GGATAAGAATGTTTTAGCAATCTCTT, experimental (RegulonDB)
